KNSTRN (Homo sapiens): relations recorded in PhosphoSitePlus

KNSTRN has its phosphorylation controlled by GSK3B [PMID 35201967]; SRC [PMID 33510346].